Immunologic manifestations of autophagy
Immunologic manifestations of autophagy. Vojo Deretic, et al. J Clin Invest. 2015 Jan 2;125(1):75-84. PMC4350422, F1

(A) Autophagy — a simplified pathway. TOR, AMPK, and immune signaling control activation of ULK1 and beclin 1, the central regulators of autophagy, which in turn bring about autophagic membrane formation (crescent represents a nascent phagophore) from ER with contributions from endosomes and lipid droplets (LD). Completed autophagosomes (double membrane) fuse with lysosomes to form autolysosomes or autophagolysosomes, as described in the text. (B) Autophagy promotes delivery of PAMPs and activation of endosomal TLRs (TLR7 and TLR9) and assists the unconventional secretion of IL-1β upon inflammasome activation. (C) Autophagy inhibits spurious or excessive inflammasome activation and interferes (directly or indirectly) with signaling via cGAS (generating cGAMP upon dsDNA binding), MAVS, and RIG-I to downregulate type I IFN responses, and can suppress NF-κB activation.

Automatic matches of the figure's words to Homo sapiens gene names (unchecked): IL16, TLR9, TLR7, ULK1, BECN1, MAVS, IRF3, TBK1
